Pantothenic Acid (part 2 of 6)
Ovis aries, Comparative Toxicogenomics Database, MeSH D010205

- [[Biotin co-treated with Pantothenic Acid co-treated with INS protein co-treated with Dexamethasone co-treated with 1-Methyl-3-isobutylxanthine co-treated with Rosiglitazone] results in increased susceptibility to bisphenol A] which results in decreased expression of CELSR3 mRNA (PMID 35504463)
- [[Biotin co-treated with Pantothenic Acid co-treated with INS protein co-treated with Dexamethasone co-treated with 1-Methyl-3-isobutylxanthine co-treated with Rosiglitazone] results in increased susceptibility to bisphenol A] which results in decreased expression of CEP126 mRNA (PMID 35504463)
- [[Biotin co-treated with Pantothenic Acid co-treated with INS protein co-treated with Dexamethasone co-treated with 1-Methyl-3-isobutylxanthine co-treated with Rosiglitazone] results in increased susceptibility to bisphenol A] which results in decreased expression of CEP85L mRNA (PMID 35504463)
- [[Biotin co-treated with Pantothenic Acid co-treated with INS protein co-treated with Dexamethasone co-treated with 1-Methyl-3-isobutylxanthine co-treated with Rosiglitazone] results in increased susceptibility to bisphenol A] which results in increased expression of CFAP276 mRNA (PMID 35504463)
- [[Biotin co-treated with Pantothenic Acid co-treated with INS protein co-treated with Dexamethasone co-treated with 1-Methyl-3-isobutylxanthine co-treated with Rosiglitazone] results in increased susceptibility to bisphenol A] which results in decreased expression of CHD7 mRNA (PMID 35504463)
- [[Biotin co-treated with Pantothenic Acid co-treated with INS protein co-treated with Dexamethasone co-treated with 1-Methyl-3-isobutylxanthine co-treated with Rosiglitazone] results in increased susceptibility to bisphenol A] which results in decreased expression of CHI3L1 mRNA (PMID 35504463)
- [[Biotin co-treated with Pantothenic Acid co-treated with INS protein co-treated with Dexamethasone co-treated with 1-Methyl-3-isobutylxanthine co-treated with Rosiglitazone] results in increased susceptibility to bisphenol A] which results in decreased expression of CHL1 mRNA (PMID 35504463)
- [[Biotin co-treated with Pantothenic Acid co-treated with INS protein co-treated with Dexamethasone co-treated with 1-Methyl-3-isobutylxanthine co-treated with Rosiglitazone] results in increased susceptibility to bisphenol A] which results in decreased expression of CHN2 mRNA (PMID 35504463)
- [[Biotin co-treated with Pantothenic Acid co-treated with INS protein co-treated with Dexamethasone co-treated with 1-Methyl-3-isobutylxanthine co-treated with Rosiglitazone] results in increased susceptibility to bisphenol A] which results in increased expression of CHPT1 mRNA (PMID 35504463)
- [[Biotin co-treated with Pantothenic Acid co-treated with INS protein co-treated with Dexamethasone co-treated with 1-Methyl-3-isobutylxanthine co-treated with Rosiglitazone] results in increased susceptibility to bisphenol A] which results in increased expression of CHRDL1 mRNA (PMID 35504463)
- [[Biotin co-treated with Pantothenic Acid co-treated with INS protein co-treated with Dexamethasone co-treated with 1-Methyl-3-isobutylxanthine co-treated with Rosiglitazone] results in increased susceptibility to bisphenol A] which results in increased expression of CHRNA5 mRNA (PMID 35504463)
- [[Biotin co-treated with Pantothenic Acid co-treated with INS protein co-treated with Dexamethasone co-treated with 1-Methyl-3-isobutylxanthine co-treated with Rosiglitazone] results in increased susceptibility to bisphenol A] which results in decreased expression of CHST15 mRNA (PMID 35504463)
- [[Biotin co-treated with Pantothenic Acid co-treated with INS protein co-treated with Dexamethasone co-treated with 1-Methyl-3-isobutylxanthine co-treated with Rosiglitazone] results in increased susceptibility to bisphenol A] which results in decreased expression of CIART mRNA (PMID 35504463)
- [[Biotin co-treated with Pantothenic Acid co-treated with INS protein co-treated with Dexamethasone co-treated with 1-Methyl-3-isobutylxanthine co-treated with Rosiglitazone] results in increased susceptibility to bisphenol A] which results in decreased expression of CLMN mRNA (PMID 35504463)
- [[Biotin co-treated with Pantothenic Acid co-treated with INS protein co-treated with Dexamethasone co-treated with 1-Methyl-3-isobutylxanthine co-treated with Rosiglitazone] results in increased susceptibility to bisphenol A] which results in decreased expression of CLOCK mRNA (PMID 35504463)
- [[Biotin co-treated with Pantothenic Acid co-treated with INS protein co-treated with Dexamethasone co-treated with 1-Methyl-3-isobutylxanthine co-treated with Rosiglitazone] results in increased susceptibility to bisphenol A] which results in decreased expression of CNOT6L mRNA (PMID 35504463)
- [[Biotin co-treated with Pantothenic Acid co-treated with INS protein co-treated with Dexamethasone co-treated with 1-Methyl-3-isobutylxanthine co-treated with Rosiglitazone] results in increased susceptibility to bisphenol A] which results in decreased expression of CNR1 mRNA (PMID 35504463)
- [[Biotin co-treated with Pantothenic Acid co-treated with INS protein co-treated with Dexamethasone co-treated with 1-Methyl-3-isobutylxanthine co-treated with Rosiglitazone] results in increased susceptibility to bisphenol A] which results in decreased expression of COL11A1 mRNA (PMID 35504463)
- [[Biotin co-treated with Pantothenic Acid co-treated with INS protein co-treated with Dexamethasone co-treated with 1-Methyl-3-isobutylxanthine co-treated with Rosiglitazone] results in increased susceptibility to bisphenol A] which results in decreased expression of COL12A1 mRNA (PMID 35504463)
- [[Biotin co-treated with Pantothenic Acid co-treated with INS protein co-treated with Dexamethasone co-treated with 1-Methyl-3-isobutylxanthine co-treated with Rosiglitazone] results in increased susceptibility to bisphenol A] which results in decreased expression of COL18A1 mRNA (PMID 35504463)
- [[Biotin co-treated with Pantothenic Acid co-treated with INS protein co-treated with Dexamethasone co-treated with 1-Methyl-3-isobutylxanthine co-treated with Rosiglitazone] results in increased susceptibility to bisphenol A] which results in decreased expression of COL27A1 mRNA (PMID 35504463)
- [[Biotin co-treated with Pantothenic Acid co-treated with INS protein co-treated with Dexamethasone co-treated with 1-Methyl-3-isobutylxanthine co-treated with Rosiglitazone] results in increased susceptibility to bisphenol A] which results in decreased expression of COL4A1 mRNA (PMID 35504463)
- [[Biotin co-treated with Pantothenic Acid co-treated with INS protein co-treated with Dexamethasone co-treated with 1-Methyl-3-isobutylxanthine co-treated with Rosiglitazone] results in increased susceptibility to bisphenol A] which results in decreased expression of COL4A2 mRNA (PMID 35504463)
- [[Biotin co-treated with Pantothenic Acid co-treated with INS protein co-treated with Dexamethasone co-treated with 1-Methyl-3-isobutylxanthine co-treated with Rosiglitazone] results in increased susceptibility to bisphenol A] which results in decreased expression of COL4A4 mRNA (PMID 35504463)
- [[Biotin co-treated with Pantothenic Acid co-treated with INS protein co-treated with Dexamethasone co-treated with 1-Methyl-3-isobutylxanthine co-treated with Rosiglitazone] results in increased susceptibility to bisphenol A] which results in decreased expression of COL4A6 mRNA (PMID 35504463)
- [[Biotin co-treated with Pantothenic Acid co-treated with INS protein co-treated with Dexamethasone co-treated with 1-Methyl-3-isobutylxanthine co-treated with Rosiglitazone] results in increased susceptibility to bisphenol A] which results in decreased expression of COL7A1 mRNA (PMID 35504463)
- [[Biotin co-treated with Pantothenic Acid co-treated with INS protein co-treated with Dexamethasone co-treated with 1-Methyl-3-isobutylxanthine co-treated with Rosiglitazone] results in increased susceptibility to bisphenol A] which results in increased expression of CORO2B mRNA (PMID 35504463)
- [[Biotin co-treated with Pantothenic Acid co-treated with INS protein co-treated with Dexamethasone co-treated with 1-Methyl-3-isobutylxanthine co-treated with Rosiglitazone] results in increased susceptibility to bisphenol A] which results in decreased expression of COXFA4L2 mRNA (PMID 35504463)
- [[Biotin co-treated with Pantothenic Acid co-treated with INS protein co-treated with Dexamethasone co-treated with 1-Methyl-3-isobutylxanthine co-treated with Rosiglitazone] results in increased susceptibility to bisphenol A] which results in decreased expression of CPQ mRNA (PMID 35504463)
- [[Biotin co-treated with Pantothenic Acid co-treated with INS protein co-treated with Dexamethasone co-treated with 1-Methyl-3-isobutylxanthine co-treated with Rosiglitazone] results in increased susceptibility to bisphenol A] which results in decreased expression of CSNK1G1 mRNA (PMID 35504463)
- [[Biotin co-treated with Pantothenic Acid co-treated with INS protein co-treated with Dexamethasone co-treated with 1-Methyl-3-isobutylxanthine co-treated with Rosiglitazone] results in increased susceptibility to bisphenol A] which results in decreased expression of CTDSPL mRNA (PMID 35504463)
- [[Biotin co-treated with Pantothenic Acid co-treated with INS protein co-treated with Dexamethasone co-treated with 1-Methyl-3-isobutylxanthine co-treated with Rosiglitazone] results in increased susceptibility to bisphenol A] which results in decreased expression of CTHRC1 mRNA (PMID 35504463)
- [[Biotin co-treated with Pantothenic Acid co-treated with INS protein co-treated with Dexamethasone co-treated with 1-Methyl-3-isobutylxanthine co-treated with Rosiglitazone] results in increased susceptibility to bisphenol A] which results in decreased expression of CTSS mRNA (PMID 35504463)
- [[Biotin co-treated with Pantothenic Acid co-treated with INS protein co-treated with Dexamethasone co-treated with 1-Methyl-3-isobutylxanthine co-treated with Rosiglitazone] results in increased susceptibility to bisphenol A] which results in decreased expression of CUBN mRNA (PMID 35504463)
- [[Biotin co-treated with Pantothenic Acid co-treated with INS protein co-treated with Dexamethasone co-treated with 1-Methyl-3-isobutylxanthine co-treated with Rosiglitazone] results in increased susceptibility to bisphenol A] which results in increased expression of CYB5A mRNA (PMID 35504463)
- [[Biotin co-treated with Pantothenic Acid co-treated with INS protein co-treated with Dexamethasone co-treated with 1-Methyl-3-isobutylxanthine co-treated with Rosiglitazone] results in increased susceptibility to bisphenol A] which results in decreased expression of CYP24A1 mRNA (PMID 35504463)
- [[Biotin co-treated with Pantothenic Acid co-treated with INS protein co-treated with Dexamethasone co-treated with 1-Methyl-3-isobutylxanthine co-treated with Rosiglitazone] results in increased susceptibility to bisphenol A] which results in decreased expression of DAB2IP mRNA (PMID 35504463)
- [[Biotin co-treated with Pantothenic Acid co-treated with INS protein co-treated with Dexamethasone co-treated with 1-Methyl-3-isobutylxanthine co-treated with Rosiglitazone] results in increased susceptibility to bisphenol A] which results in decreased expression of DCC mRNA (PMID 35504463)
- [[Biotin co-treated with Pantothenic Acid co-treated with INS protein co-treated with Dexamethasone co-treated with 1-Methyl-3-isobutylxanthine co-treated with Rosiglitazone] results in increased susceptibility to bisphenol A] which results in decreased expression of DDI2 mRNA (PMID 35504463)
- [[Biotin co-treated with Pantothenic Acid co-treated with INS protein co-treated with Dexamethasone co-treated with 1-Methyl-3-isobutylxanthine co-treated with Rosiglitazone] results in increased susceptibility to bisphenol A] which results in decreased expression of DENND1B mRNA (PMID 35504463)
- [[Biotin co-treated with Pantothenic Acid co-treated with INS protein co-treated with Dexamethasone co-treated with 1-Methyl-3-isobutylxanthine co-treated with Rosiglitazone] results in increased susceptibility to bisphenol A] which results in decreased expression of DENND1C mRNA (PMID 35504463)
- [[Biotin co-treated with Pantothenic Acid co-treated with INS protein co-treated with Dexamethasone co-treated with 1-Methyl-3-isobutylxanthine co-treated with Rosiglitazone] results in increased susceptibility to bisphenol A] which results in decreased expression of DENND5B mRNA (PMID 35504463)
- [[Biotin co-treated with Pantothenic Acid co-treated with INS protein co-treated with Dexamethasone co-treated with 1-Methyl-3-isobutylxanthine co-treated with Rosiglitazone] results in increased susceptibility to bisphenol A] which results in decreased expression of DGKE mRNA (PMID 35504463)
- [[Biotin co-treated with Pantothenic Acid co-treated with INS protein co-treated with Dexamethasone co-treated with 1-Methyl-3-isobutylxanthine co-treated with Rosiglitazone] results in increased susceptibility to bisphenol A] which results in decreased expression of DGKH mRNA (PMID 35504463)
- [[Biotin co-treated with Pantothenic Acid co-treated with INS protein co-treated with Dexamethasone co-treated with 1-Methyl-3-isobutylxanthine co-treated with Rosiglitazone] results in increased susceptibility to bisphenol A] which results in decreased expression of DKK3 mRNA (PMID 35504463)
- [[Biotin co-treated with Pantothenic Acid co-treated with INS protein co-treated with Dexamethasone co-treated with 1-Methyl-3-isobutylxanthine co-treated with Rosiglitazone] results in increased susceptibility to bisphenol A] which results in decreased expression of DKKL1 mRNA (PMID 35504463)
- [[Biotin co-treated with Pantothenic Acid co-treated with INS protein co-treated with Dexamethasone co-treated with 1-Methyl-3-isobutylxanthine co-treated with Rosiglitazone] results in increased susceptibility to bisphenol A] which results in decreased expression of DNAAF9 mRNA (PMID 35504463)
- [[Biotin co-treated with Pantothenic Acid co-treated with INS protein co-treated with Dexamethasone co-treated with 1-Methyl-3-isobutylxanthine co-treated with Rosiglitazone] results in increased susceptibility to bisphenol A] which results in decreased expression of DNHD1 mRNA (PMID 35504463)
- [[Biotin co-treated with Pantothenic Acid co-treated with INS protein co-treated with Dexamethasone co-treated with 1-Methyl-3-isobutylxanthine co-treated with Rosiglitazone] results in increased susceptibility to bisphenol A] which results in decreased expression of DOCK5 mRNA (PMID 35504463)
- [[Biotin co-treated with Pantothenic Acid co-treated with INS protein co-treated with Dexamethasone co-treated with 1-Methyl-3-isobutylxanthine co-treated with Rosiglitazone] results in increased susceptibility to bisphenol A] which results in decreased expression of DOCK6 mRNA (PMID 35504463)
- [[Biotin co-treated with Pantothenic Acid co-treated with INS protein co-treated with Dexamethasone co-treated with 1-Methyl-3-isobutylxanthine co-treated with Rosiglitazone] results in increased susceptibility to bisphenol A] which results in decreased expression of DOCK8 mRNA (PMID 35504463)
- [[Biotin co-treated with Pantothenic Acid co-treated with INS protein co-treated with Dexamethasone co-treated with 1-Methyl-3-isobutylxanthine co-treated with Rosiglitazone] results in increased susceptibility to bisphenol A] which results in decreased expression of DOK4 mRNA (PMID 35504463)
- [[Biotin co-treated with Pantothenic Acid co-treated with INS protein co-treated with Dexamethasone co-treated with 1-Methyl-3-isobutylxanthine co-treated with Rosiglitazone] results in increased susceptibility to bisphenol A] which results in decreased expression of DPYD mRNA (PMID 35504463)
- [[Biotin co-treated with Pantothenic Acid co-treated with INS protein co-treated with Dexamethasone co-treated with 1-Methyl-3-isobutylxanthine co-treated with Rosiglitazone] results in increased susceptibility to bisphenol A] which results in decreased expression of DSG2 mRNA (PMID 35504463)
- [[Biotin co-treated with Pantothenic Acid co-treated with INS protein co-treated with Dexamethasone co-treated with 1-Methyl-3-isobutylxanthine co-treated with Rosiglitazone] results in increased susceptibility to bisphenol A] which results in decreased expression of DUSP6 mRNA (PMID 35504463)
- [[Biotin co-treated with Pantothenic Acid co-treated with INS protein co-treated with Dexamethasone co-treated with 1-Methyl-3-isobutylxanthine co-treated with Rosiglitazone] results in increased susceptibility to bisphenol A] which results in decreased expression of EBF2 mRNA (PMID 35504463)
- [[Biotin co-treated with Pantothenic Acid co-treated with INS protein co-treated with Dexamethasone co-treated with 1-Methyl-3-isobutylxanthine co-treated with Rosiglitazone] results in increased susceptibility to bisphenol A] which results in decreased expression of ECE1 mRNA (PMID 35504463)
- [[Biotin co-treated with Pantothenic Acid co-treated with INS protein co-treated with Dexamethasone co-treated with 1-Methyl-3-isobutylxanthine co-treated with Rosiglitazone] results in increased susceptibility to bisphenol A] which results in decreased expression of EFNA5 mRNA (PMID 35504463)
- [[Biotin co-treated with Pantothenic Acid co-treated with INS protein co-treated with Dexamethasone co-treated with 1-Methyl-3-isobutylxanthine co-treated with Rosiglitazone] results in increased susceptibility to bisphenol A] which results in decreased expression of ELOVL6 mRNA (PMID 35504463)
- [[Biotin co-treated with Pantothenic Acid co-treated with INS protein co-treated with Dexamethasone co-treated with 1-Methyl-3-isobutylxanthine co-treated with Rosiglitazone] results in increased susceptibility to bisphenol A] which results in decreased expression of ENDOD1 mRNA (PMID 35504463)
- [[Biotin co-treated with Pantothenic Acid co-treated with INS protein co-treated with Dexamethasone co-treated with 1-Methyl-3-isobutylxanthine co-treated with Rosiglitazone] results in increased susceptibility to bisphenol A] which affects the expression of ENPP2 mRNA (PMID 35504463)
- [[Biotin co-treated with Pantothenic Acid co-treated with INS protein co-treated with Dexamethasone co-treated with 1-Methyl-3-isobutylxanthine co-treated with Rosiglitazone] results in increased susceptibility to bisphenol A] which results in decreased expression of EPB41L1 mRNA (PMID 35504463)
- [[Biotin co-treated with Pantothenic Acid co-treated with INS protein co-treated with Dexamethasone co-treated with 1-Methyl-3-isobutylxanthine co-treated with Rosiglitazone] results in increased susceptibility to bisphenol A] which results in decreased expression of EPB41L3 mRNA (PMID 35504463)
- [[Biotin co-treated with Pantothenic Acid co-treated with INS protein co-treated with Dexamethasone co-treated with 1-Methyl-3-isobutylxanthine co-treated with Rosiglitazone] results in increased susceptibility to bisphenol A] which results in decreased expression of EPB41L4A mRNA (PMID 35504463)
- [[Biotin co-treated with Pantothenic Acid co-treated with INS protein co-treated with Dexamethasone co-treated with 1-Methyl-3-isobutylxanthine co-treated with Rosiglitazone] results in increased susceptibility to bisphenol A] which results in decreased expression of EPB41L5 mRNA (PMID 35504463)
- [[Biotin co-treated with Pantothenic Acid co-treated with INS protein co-treated with Dexamethasone co-treated with 1-Methyl-3-isobutylxanthine co-treated with Rosiglitazone] results in increased susceptibility to bisphenol A] which results in decreased expression of EPHA2 mRNA (PMID 35504463)
- [[Biotin co-treated with Pantothenic Acid co-treated with INS protein co-treated with Dexamethasone co-treated with 1-Methyl-3-isobutylxanthine co-treated with Rosiglitazone] results in increased susceptibility to bisphenol A] which results in decreased expression of EPHB2 mRNA (PMID 35504463)
- [[Biotin co-treated with Pantothenic Acid co-treated with INS protein co-treated with Dexamethasone co-treated with 1-Methyl-3-isobutylxanthine co-treated with Rosiglitazone] results in increased susceptibility to bisphenol A] which results in decreased expression of ERMP1 mRNA (PMID 35504463)
- [[Biotin co-treated with Pantothenic Acid co-treated with INS protein co-treated with Dexamethasone co-treated with 1-Methyl-3-isobutylxanthine co-treated with Rosiglitazone] results in increased susceptibility to bisphenol A] which results in decreased expression of ERN1 mRNA (PMID 35504463)
- [[Biotin co-treated with Pantothenic Acid co-treated with INS protein co-treated with Dexamethasone co-treated with 1-Methyl-3-isobutylxanthine co-treated with Rosiglitazone] results in increased susceptibility to bisphenol A] which results in decreased expression of ERO1A mRNA (PMID 35504463)
- [[Biotin co-treated with Pantothenic Acid co-treated with INS protein co-treated with Dexamethasone co-treated with 1-Methyl-3-isobutylxanthine co-treated with Rosiglitazone] results in increased susceptibility to bisphenol A] which results in decreased expression of ERRFI1 mRNA (PMID 35504463)
- [[Biotin co-treated with Pantothenic Acid co-treated with INS protein co-treated with Dexamethasone co-treated with 1-Methyl-3-isobutylxanthine co-treated with Rosiglitazone] results in increased susceptibility to bisphenol A] which results in increased expression of F2R mRNA (PMID 35504463)
- [[Biotin co-treated with Pantothenic Acid co-treated with INS protein co-treated with Dexamethasone co-treated with 1-Methyl-3-isobutylxanthine co-treated with Rosiglitazone] results in increased susceptibility to bisphenol A] which results in increased expression of FABP4 mRNA (PMID 35504463)
- [[Biotin co-treated with Pantothenic Acid co-treated with INS protein co-treated with Dexamethasone co-treated with 1-Methyl-3-isobutylxanthine co-treated with Rosiglitazone] results in increased susceptibility to bisphenol A] which results in decreased expression of FAM117B mRNA (PMID 35504463)
- [[Biotin co-treated with Pantothenic Acid co-treated with INS protein co-treated with Dexamethasone co-treated with 1-Methyl-3-isobutylxanthine co-treated with Rosiglitazone] results in increased susceptibility to bisphenol A] which results in decreased expression of FAM184A mRNA (PMID 35504463)
- [[Biotin co-treated with Pantothenic Acid co-treated with INS protein co-treated with Dexamethasone co-treated with 1-Methyl-3-isobutylxanthine co-treated with Rosiglitazone] results in increased susceptibility to bisphenol A] which results in decreased expression of FAM20A mRNA (PMID 35504463)
- [[Biotin co-treated with Pantothenic Acid co-treated with INS protein co-treated with Dexamethasone co-treated with 1-Methyl-3-isobutylxanthine co-treated with Rosiglitazone] results in increased susceptibility to bisphenol A] which results in decreased expression of FARP1 mRNA (PMID 35504463)
- [[Biotin co-treated with Pantothenic Acid co-treated with INS protein co-treated with Dexamethasone co-treated with 1-Methyl-3-isobutylxanthine co-treated with Rosiglitazone] results in increased susceptibility to bisphenol A] which results in decreased expression of FBN2 mRNA (PMID 35504463)
- [[Biotin co-treated with Pantothenic Acid co-treated with INS protein co-treated with Dexamethasone co-treated with 1-Methyl-3-isobutylxanthine co-treated with Rosiglitazone] results in increased susceptibility to bisphenol A] which results in decreased expression of FGD3 mRNA (PMID 35504463)
- [[Biotin co-treated with Pantothenic Acid co-treated with INS protein co-treated with Dexamethasone co-treated with 1-Methyl-3-isobutylxanthine co-treated with Rosiglitazone] results in increased susceptibility to bisphenol A] which results in decreased expression of FGF11 mRNA (PMID 35504463)
- [[Biotin co-treated with Pantothenic Acid co-treated with INS protein co-treated with Dexamethasone co-treated with 1-Methyl-3-isobutylxanthine co-treated with Rosiglitazone] results in increased susceptibility to bisphenol A] which results in decreased expression of FGFR4 mRNA (PMID 35504463)
- [[Biotin co-treated with Pantothenic Acid co-treated with INS protein co-treated with Dexamethasone co-treated with 1-Methyl-3-isobutylxanthine co-treated with Rosiglitazone] results in increased susceptibility to bisphenol A] which results in decreased expression of FIBIN mRNA (PMID 35504463)
- [[Biotin co-treated with Pantothenic Acid co-treated with INS protein co-treated with Dexamethasone co-treated with 1-Methyl-3-isobutylxanthine co-treated with Rosiglitazone] results in increased susceptibility to bisphenol A] which results in decreased expression of FNDC1 mRNA (PMID 35504463)
- [[Biotin co-treated with Pantothenic Acid co-treated with INS protein co-treated with Dexamethasone co-treated with 1-Methyl-3-isobutylxanthine co-treated with Rosiglitazone] results in increased susceptibility to bisphenol A] which results in decreased expression of FRAS1 mRNA (PMID 35504463)
- [[Biotin co-treated with Pantothenic Acid co-treated with INS protein co-treated with Dexamethasone co-treated with 1-Methyl-3-isobutylxanthine co-treated with Rosiglitazone] results in increased susceptibility to bisphenol A] which results in decreased expression of FRMD4A mRNA (PMID 35504463)
- [[Biotin co-treated with Pantothenic Acid co-treated with INS protein co-treated with Dexamethasone co-treated with 1-Methyl-3-isobutylxanthine co-treated with Rosiglitazone] results in increased susceptibility to bisphenol A] which results in decreased expression of FRY mRNA (PMID 35504463)
- [[Biotin co-treated with Pantothenic Acid co-treated with INS protein co-treated with Dexamethasone co-treated with 1-Methyl-3-isobutylxanthine co-treated with Rosiglitazone] results in increased susceptibility to bisphenol A] which results in decreased expression of FZD6 mRNA (PMID 35504463)
- [[Biotin co-treated with Pantothenic Acid co-treated with INS protein co-treated with Dexamethasone co-treated with 1-Methyl-3-isobutylxanthine co-treated with Rosiglitazone] results in increased susceptibility to bisphenol A] which results in decreased expression of GALNT10 mRNA (PMID 35504463)
- [[Biotin co-treated with Pantothenic Acid co-treated with INS protein co-treated with Dexamethasone co-treated with 1-Methyl-3-isobutylxanthine co-treated with Rosiglitazone] results in increased susceptibility to bisphenol A] which results in decreased expression of GAN mRNA (PMID 35504463)
